Aspartate carbamoyltransferase (gene PYRB, UniProt Q4L5Q2, HMDBP12578); also called Aspartate transcarbamylase, ATCase

Organism: Staphylococcus haemolyticus JCSC1435
EC: 2.1.3.2
Domains: OTCace (PF00185), OTCace_N (PF02729)

Associated metabolites
Carbamoyl

Pathways
Alanine, aspartate and glutamate metabolism (map00250); Biosynthesis of cofactors (map01240); Pyrimidine metabolism (map00240); UMP biosynthesis via de novo pathway

Gene Ontology
Biological process: cellular amino acid metabolic process; 'de novo' pyrimidine nucleobase biosynthetic process; 'de novo' UMP biosynthetic process
Molecular function: amino acid binding; aspartate carbamoyltransferase activity

References
PMID 16237012